# yxdJ regulon

Organism: Bacillus subtilis subsp. subtilis str. 168
Source: Abasy Atlas

Activated targets (3):
- yxeA (BSU39620), hypothetical protein: weak evidence
- yxdM (BSU39630), ABC transporter permease: weak evidence
- yxdL (BSU39640), ABC transporter ATP-binding protein: weak evidence

Regulator gene: BSU39660, two-component response regulator [TpeK(YxdK)]
